Schematic illustration of SFKs mechanism of action in interferon regulatory factor 1 (IRF-1) K63-Ubiquitination
Src Family Kinases Regulate Interferon Regulatory Factor 1 K63 Ubiquitination following Activation by TLR7/8 Vaccine Adjuvant in Human Monocytes and B Cells. Lorenza Tulli, et al. Front Immunol. 2018;9:330. PMC5837968, F6

Schematic illustration of SFKs mechanism of action in interferon regulatory factor 1 (IRF-1) K63-Ubiquitination. (A) Activation of the TLR7/8 pathway promotes the interaction between SFKs and TNFR-associated factor 6 (TRAF6) allowing the recruitment of both cIAP2 and IRF-1 by TRAF6 with the subsequent K63-ubiquitination and accumulation of IRF-1. (B) Preincubation with PP2 impairs the capacity of SFKs to interact with TRAF6 and the formation of the TRAF6-IRF1-cIAP2 complex, inhibiting K63-ubiquitination of IRF-1, which is, however, K48-ubiquitinylated and it is consequently degraded via proteasome.

Automatic matches of the figure's words to Homo sapiens gene names (unchecked): TRAF6, IRF1, TLR8, TLR7
